PICK1-SLC6A3 complex
Homo sapiens, CORUM

The PDZ domain scaffold protein PICK1 promotes NET (SLC6A) function in neurons by stabilizing NET in the plasma membrane.

Synonyms: PRKCABP-DAT1 complex
Functions: regulation of norepinephrine secretion
Cell line: HEK293 cells
Purification: anti bait coimmunoprecipitation
Reference: PMID 11343649

Subunits (2):
- SLC6A3 (solute carrier family 6 member 3): Sodium-dependent dopamine transporter
- PICK1 (protein interacting with PRKCA 1): PRKCA-binding protein
